ZNF70: innate immunity interactions
Curated in InnateDB. Organism: Homo sapiens.

- ZC3H3 interacts with ZNF70 (physical association). anti tag coimmunoprecipitation, epithelial cell, embryonic kidney cell line, PMID 26186194